2-hydroxyacyl-CoA lyase
KEGG ortholog K11259
Symbol: ILVBL, HACL2
EC: 4.1.2.-

## Functional classification
  KEGG Orthology (KO) > Not Included in Pathway or Brite > Unclassified: metabolism > Enzymes with EC numbers

## Genes in model organisms
  Homo sapiens (human): HACL2
  Mus musculus (house mouse): Hacl2
  Caenorhabditis elegans (nematode): T26C12.1
  Rattus norvegicus (rat): Hacl2
  Danio rerio (zebrafish): hacl2

## References
  Joutel A et al. A human homolog of bacterial acetolactate synthase genes maps within the CADASIL critical region. Genomics 38:192-8 (1996) PMID:8954801
  Kitamura T et al. Phytosphingosine degradation pathway includes fatty acid alpha-oxidation reactions in the endoplasmic reticulum. Proc Natl Acad Sci U S A 114:E2616-E2623 (2017) doi:10.1073/pnas.1700138114
